Relations of Homo sapiens TMPRSS4 in Comparative Toxicogenomics Database, through Pathway Commons
Pathway Commons computed the links between genes from records about chemicals. Many just mean that two genes share a chemical or a treatment in the cited papers.

TMPRSS4 has its expression controlled by TGFB1 [PMID 30165855].
TMPRSS4 is affected by 17alpha-ethynylestradiol [PMID 26865667]; 17beta-estradiol [PMID 19619570, 21185374, 30165855]; 2,3,7,8-tetrachlorodibenzodioxine [PMID 19619570]; CGP 52608 [PMID 28238834]; all-trans-retinoic acid [PMID 23830798]; benzo[a]pyrene [PMID 27901495]; butanal [PMID 26079696]; fipronil [PMID 27091632]; genistein [PMID 26865667]; ibuprofen [PMID 17070997]; nickel atom [PMID 25583101]; pinostrobin [PMID 37164308]; prothioconazole [PMID 35048155]; rofecoxib [PMID 17070997]; valproic acid [PMID 24383497].
TMPRSS4 is in a complex with RORA.